Organism: Homo sapiens
Source: TRRUST v2
Content: regulatory links found by sentence-based text mining and checked by hand

Activated targets (7):
- CDK2 (cyclin dependent kinase 2): PMID 20647328
- MUC5AC (mucin 5AC, oligomeric mucus/gel-forming): PMID 20972463
- BHLHE41 (basic helix-loop-helix family member e41): PMID 24165159
- SOCS1 (suppressor of cytokine signaling 1): PMID 24058673
- CCN1 (cellular communication network factor 1): PMID 22056874
- PDGFRA (platelet derived growth factor receptor alpha): PMID 21135115
- SFRP1 (secreted frizzled related protein 1): PMID 19930158

Repressed targets (4):
- H2AX (H2A.X variant histone): PMID 21860067
- FAS (Fas cell surface death receptor): PMID 21135115
- TNFRSF10B (TNF receptor superfamily member 10b): PMID 21135115
- EGR2 (early growth response 2): PMID 18924150

Targets reported both ways (1):
- BCL2 (BCL2 apoptosis regulator): PMID 19074837, 21135115, 14555646, 15520176, 24739390

Targets, direction not stated (7):
- SOX9 (SRY-box transcription factor 9): PMID 17409199
- IL1R2 (interleukin 1 receptor type 2): PMID 16880536
- S100A9 (S100 calcium binding protein A9): PMID 16880536
- SMAD4 (SMAD family member 4): PMID 24739390
- JUN (Jun proto-oncogene, AP-1 transcription factor subunit): PMID 19219074
- S100A7 (S100 calcium binding protein A7): PMID 16880536
- AKT1 (AKT serine/threonine kinase 1): PMID 23580656

Transcription factor: GLI1 (GLI family zinc finger 1)
